Organism: Homo sapiens

Steps in order:

1. 3a translocates to the ERGIC
This COVID-19 event has been created by a combination of computational inference (see https://reactome.org/documentation/inferred-events) from SARS-CoV-1 data and manual curation, as described in the summation for the overall SARS-CoV-2 infection pathway.
Viral protein 3a translocates from the cytosol to the ERGIC (endoplasmic reticulum Golgi intermediate compartment) (Oostra et al. 2006)
Reaction: 3a(1-275) [endoplasmic reticulum lumen] -> 3a(1-274) [endoplasmic reticulum-Golgi intermediate compartment]
References, PMID: 16474139
Follows, from another pathway: mRNA3 is translated to protein 3a
Next: step 2

2. GalNAc is transferred onto 3a
This COVID-19 event has been created by a combination of computational inference (see https://reactome.org/documentation/inferred-events) from SARS-CoV-1 data and manual curation, as described in the summation for the overall SARS-CoV-2 infection pathway.
A sialyltransferase adds a terminal sialic acid moiety to protein 3a with an O-linked glycosyl side chain. This glycosylated form later is associated with the virion (Oostra et al, 2006)
Reaction: 3a(1-274) + UDP-GalNAc -> H+ + GalNAc-O-3a + UDP
Compartment: endoplasmic reticulum-Golgi intermediate compartment
Catalyst: GALNT1 [endoplasmic reticulum-Golgi intermediate compartment membrane], polypeptide N-acetylgalactosaminyltransferase activity (EC 2.4.1.41)
Where:
  UDP-GalNAc = UDP-alpha-D-galactosamine
  GalNAc-O-3a: with O-(N-acetylamino)galactosyl-L-threonine
References, PMID: 16474139
Next: step 3

3. O-glycosylation of 3a is terminated
This COVID-19 event has been created by a combination of computational inference (see https://reactome.org/documentation/inferred-events) from SARS-CoV-1 data and manual curation, as described in the summation for the overall SARS-CoV-2 infection pathway.
A sialyltransferase adds a terminal sialic acid moiety to protein 3a with an O-linked glycosyl side chain. This glycosylated form later is associated with the virion (Oostra et al, 2006)
Reaction: CMP-Neu5Ac [endoplasmic reticulum-Golgi intermediate compartment] + GalNAc-O-3a [endoplasmic reticulum-Golgi intermediate compartment] -> CMP [endoplasmic reticulum-Golgi intermediate compartment] + O-glycosyl 3a [endoplasmic reticulum-Golgi intermediate compartment membrane]
Catalyst: sialyltransferases [Golgi membrane], sialyltransferase activity (EC 2.4.99)
Where:
  CMP-Neu5Ac = CMP-N-acetyl-beta-neuraminate(2-)
  CMP = cytidine 5'-monophosphate
  O-glycosyl 3a: with O-glycosyl-L-threonine
  sialyltransferases = any of ST6GAL1, ST6GALNAC2, ST3GAL1, ST3GAL2, ST3GAL3, ST3GAL4, ST6GALNAC3, ST6GALNAC4
References, PMID: 16474139
Next: step 5, step 4
Leads on, in another pathway, to: SARS-CoV-2 3a binds to STING

4. Protein 3a forms a homotetramer
SARS-Cov-2 protein 3a can form homodimers and tetramers. Both dimer and tetramer show typical patterns of ion channels. Transport of sodium and potassium ions through this channel is long-lasting (Kern et al, 2020).
Reaction: 4 O-glycosyl 3a -> O-glycosyl 3a tetramer
Compartment: endoplasmic reticulum-Golgi intermediate compartment membrane
Where:
  O-glycosyl 3a tetramer = complex of 4 O-glycosyl 3a
References, PMID: 32587976
Next: step 5
Leads on, in another pathway, to: SARS-CoV-2 3a tetramer binds to CAV1; SARS-CoV-2 3a tetramer binds to VPS39 within HOPS complex; Accessory proteins are recruited to the maturing virion; SARS-CoV-2 3a binds to UVRAG

5. 3a localizes to the cell membrane
Coronavirus viroporins (3a) contain cargo sorting motifs in their cytoplasmic domain, so they get localized by the cell's protein transport system to the cell membrane (Tan et al, 2004). SARS-CoV-2 3a functions as potassium ion channel triggering the NLRP3 inflammatory pathway (Xu et al, 2022).
Reaction: O-glycosyl 3a tetramer [endoplasmic reticulum-Golgi intermediate compartment membrane] -> O-glycosyl 3a tetramer [plasma membrane]
References, PMID: 35066302, 15194747
Next: step 6, step 7
Leads on, in another pathway, to: SARS-CoV-2 3a induces potassium efflux

6. 3a is externalized together with membrane structures
This COVID-19 event has been created by a combination of computational inference (see https://reactome.org/documentation/inferred-events) from SARS-CoV-1 data and manual curation, as described in the summation for the overall SARS-CoV-2 infection pathway.
Membranous structures containing protein 3a are shed from the cell membrane (Huang et al, 2006)
Reaction: Host Derived Lipid Bilayer Membrane [plasma membrane] + O-glycosyl 3a tetramer [plasma membrane] -> 3a:membranous structure [extracellular region]
Where:
  3a:membranous structure = complex of O-glycosyl 3a tetramer, Host Derived Lipid Bilayer Membrane
References, PMID: 16352545
Next: step 5

7. Endocytosis of protein 3a
This COVID-19 event has been created by a combination of computational inference (see https://reactome.org/documentation/inferred-events) from SARS-CoV-1 data and manual curation, as described in the summation for the overall SARS-CoV-2 infection pathway.
Protein 3a is rapidly internalized into cells by endocytosis. It contains a Yxxφ motif and also diacidic motifs which are typically found in internalized membrane proteins (Tan et al, 2004). The ability to be internalized is necessary for the protein's pro-apoptotic function (Wong et al, 2006; Chan et al, 2009)
Reaction: O-glycosyl 3a tetramer [plasma membrane] -> O-glycosyl 3a tetramer [endocytic vesicle membrane]
References, PMID: 15194747, 19398035, 16212942

Participating genes (9): GALNT1, ST3GAL1, ST3GAL2, ST3GAL3, ST3GAL4, ST6GAL1, ST6GALNAC2, ST6GALNAC3, ST6GALNAC4
Severe acute respiratory syndrome coronavirus 2 genes: 3a

Pathway: Maturation of protein 3a
Reactome R-HSA-9694719; GO: viral protein processing (GO:0019082)

Parent pathway: Translation of Structural Proteins

This COVID-19 pathway has been created by a combination of computational inference from SARS-CoV-1 data (https://reactome.org/documentation/inferred-events) and manual curation, as described in the summation for the overall SARS-CoV-2 infection pathway.
Protein 3a is associated with protein M and is found in the virion, although its function in the structure seems non-essential. 3a is O-glycosylated and forms a homotetramer with porin function (Oostra et al, 2006; Lu et al, 2006)
References, PMID: 16474139, 16894145